zdhhc16a (ZFIN:ZDB-GENE-040426-1621)
Organism: Danio rerio
Type: Gene Ontology causal activity model

Annotated activities:
- zdhhc16a acts causally upstream of or within fibroblast growth factor receptor signaling pathway (part of forebrain neuron fate commitment) [PMID 26663717]
- zdhhc16a acts causally upstream of or within commitment of multipotent stem cells to neuronal lineage in forebrain [PMID 26663717]